Candidate Homo sapiens genes, from OCR of the figure and alias matching: ADAM10, MICA, MICB, MTOR

Caption: Schematic illustration of HBx‐mediated ADAM10 to cut MICA/B shedding from the membrane of HCC cell leads to escape natural killer cell attack. MICA/B binds to the NKG2D receptor on NK‐92 cells, and NK‐92 cells recognise and kill liver cancer cells. Under HBV infection, HBx regulates the transcription initiation of HIF‐1α by activating PI3K/AKT signalling pathway and promotes the expression of ADAM10. ADAM10 is regulated by HIF‐1α signalling pathway to cut MICA/B shedding from the membrane of HCC cell. After MICA/B is shed from the cellular membrane of liver cancer, on the one hand, the content of MICA/B on the cellular membrane of liver cancer is reduced; on the other hand, the shed MICA/B enters the tumour microenvironment and forms sMICA/B, which binds with NKG2D of NK‐92 cells. By blocking the recognition of MICA/B on the cellular membrane of liver cancer, NKG2D reduces the binding of NK‐92 cells to liver cancer cells, interferes with the attack of NK‐92 cells on liver cancer cells, and causes liver cancer cells to escape immune surveillance
Paper: HBx Promotes Liver Cancer Cells to Escape NK‐92 Cell Attack by Mediating ADAM10 to Enzyme Cut MICA/B Shedding From Cancer Cell Membrane. Kailin Huang, et al. J Cell Mol Med. 2026 Mar;30(5). PMC12965905, F7
Pathway figure: HBx‐mediated ADAM10 to cut MICA/B shedding from the membrane of HCC cell leads to escape natural killer cell attack
